Pathway figure: Hypoxia and aging
Paper: Hypoxia and aging. Eui-Ju Yeo. Exp Mol Med. 2019 Jun;51(6):67. PMC6586788, F6

Caption: Hypoxia activates AMPK. In contrast, aging appears to inhibit the expression and activity of AMPKα. Activated AMPK in turn stimulates SIRT1, p53, PGC-1α and FoxO, which inhibit NFκB signaling via different mechanisms. AMPK also inhibits the induction of ER and oxidative stress, which are responsible for activating NFκB signaling. NFκB is inhibited by the activated AMPK pathway, resulting in a reduction of inflammatory responses, which affect the healthspan and lifespan.a Medizinische Klinik 4 and Translational Research Center, Universitätsklinikum Erlangen und Friedrich-Alexander-Universität (FAU) Erlangen-Nürnberg, Erlangen, Germany
